Pathway figure: GOLPH3 Promotes Angiogenesis of Lung Adenocarcinoma by Regulating the Wnt/Beta-Catenin Signaling Pathway
Paper: GOLPH3 Promotes Angiogenesis of Lung Adenocarcinoma by Regulating the Wnt/β-Catenin Signaling Pathway. Canjun Zhao, et al. Onco Targets Ther. 2020;13:6265-6277. PMC7335312, F8
Candidate Homo sapiens genes, from OCR of the figure and alias matching: AKT2, AKT3, AKT1, CTNNB1, VEGFD, VEGFB, PGF, VEGFA, VEGFC, BAX

Caption: The mechanism schematic figure of GOLPH3 on lung adenocarcinoma was shown.Abbreviations: GOLPH3, Golgi phosphoprotein 3; VEGF, vascular endothelial growth factor; Bcl-2, B-cell lymphoma 2; Bax, Bcl-2-associated X protein; si, silencing; AKT, serine/threonine protein kinase.
